EC 2.7.1.71: shikimate kinase (part 2 of 2)

Reaction catalysed:
- shikimate + ATP = 3-phosphoshikimate + ADP + H(+)
Class: Transferases (EC 2.-.-.-) > Transferring phosphorus-containing groups (EC 2.7.-.-) > Phosphotransferases with an alcohol group as acceptor (EC 2.7.1.-)
Rhea reactions: shikimate + ATP = 3-phosphoshikimate + ADP + H(+) (RHEA:13121)
Cofactors recorded on its proteins: Mg(2+) (434), Zn(2+) (61), NAD(+) (2), a divalent metal cation (2)
Pathways recorded on its proteins:
- Metabolic intermediate biosynthesis; chorismate biosynthesis; chorismate from D-erythrose 4-phosphate and phosphoenolpyruvate (771)

- Methanococcus maripaludis (strain C5 / ATCC BAA-1333): aroK (A4FZL8)
- Methanococcus maripaludis (strain C6 / ATCC BAA-1332): aroK (A9A6N4)
- Methanococcus maripaludis (strain C7 / ATCC BAA-1331): aroK (A6VIV9)
- Methanococcus maripaludis (strain DSM 14266 / JCM 13030 / NBRC 101832 / S2 / LL): aroK (Q6M0F1)
- Methanococcus vannielii (strain ATCC 35089 / DSM 1224 / JCM 13029 / OCM 148 / SB): aroK (A6URV6)
- Methanosarcina acetivorans (strain ATCC 35395 / DSM 2834 / JCM 12185 / C2A): aroK (Q8TR06)
- Methanosarcina mazei (strain ATCC BAA-159 / DSM 3647 / Goe1 / Go1 / JCM 11833 / OCM 88) (Methanosarcina frisia): aroK (Q8PUH2)
- Methanothermobacter thermautotrophicus (strain ATCC 29096 / DSM 1053 / JCM 10044 / NBRC 100330 / Delta H) (Methanobacterium thermoautotrophicum): aroK (O26896)
- Methanothrix thermoacetophila (strain DSM 6194 / JCM 14653 / NBRC 101360 / PT) (Methanosaeta thermophila): aroK (A0B8V5)
- Methylacidiphilum infernorum (isolate V4) (Methylokorus infernorum (strain V4)): aroK (B3DXL1)
- Methylococcus capsulatus (strain ATCC 33009 / NCIMB 11132 / Bath): aroK (Q60BY3)
- Microcystis aeruginosa (strain NIES-843 / IAM M-2473): aroK (B0JFW8)
- Moorella thermoacetica (strain ATCC 39073 / JCM 9320): aroK (Q2RI74)
- Mycobacterium avium (strain 104): aroK (A0QI60)
- Mycobacterium bovis (strain ATCC BAA-935 / AF2122/97): aroK (P0A4Z3)
- Mycobacterium bovis (strain BCG / Pasteur 1173P2): aroK (A1KLN6)
- Mycobacterium leprae (strain TN): aroK (Q9CCS5)
- Mycobacterium marinum (strain ATCC BAA-535 / M): aroK (B2HNC7)
- Mycobacterium tuberculosis (strain ATCC 25177 / H37Ra): aroK (A5U5N8)
- Mycobacterium tuberculosis (strain ATCC 25618 / H37Rv): aroK (P9WPY3)
- Mycobacterium tuberculosis (strain CDC 1551 / Oshkosh): aroK (P9WPY2)
- Mycobacterium ulcerans (strain Agy99): aroK (A0PPH1)
- Mycolicibacterium paratuberculosis (strain ATCC BAA-968 / K-10) (Mycobacterium paratuberculosis): aroK (Q741J8)
- Mycosarcoma maydis (Corn smut fungus) (Ustilago maydis): UMAG_03607 (Q4P8F6)
- Neisseria gonorrhoeae: aroK (O50467)
- Neisseria gonorrhoeae (strain ATCC 700825 / FA 1090): aroK (Q5FAD3)
- Neisseria meningitidis serogroup A / serotype 4A (strain DSM 15465 / Z2491): aroK (P63599)
- Neisseria meningitidis serogroup B (strain ATCC BAA-335 / MC58): aroK (P63600)
- Neisseria meningitidis serogroup C (strain 053442): aroK (A9M1U5)
- Neurospora crassa (strain ATCC 24698 / 74-OR23-1A / CBS 708.71 / DSM 1257 / FGSC 987): aro-1 (Q8X071)
- Nitratidesulfovibrio vulgaris (strain ATCC 29579 / DSM 644 / CCUG 34227 / NCIMB 8303 / VKM B-1760 / Hildenborough) (Desulfovibrio vulgaris): aroK (Q72DN7)
- Nitrobacter winogradskyi (strain ATCC 25391 / DSM 10237 / CIP 104748 / NCIMB 11846 / Nb-255): aroK (Q3SVM9)
- Nitrosococcus oceani (strain ATCC 19707 / BCRC 17464 / JCM 30415 / NCIMB 11848 / C-107): aroK (Q3JEG4)
- Nitrosomonas europaea (strain ATCC 19718 / CIP 103999 / KCTC 2705 / NBRC 14298): aroK (Q82TC0)
- Nitrosospira multiformis (strain ATCC 25196 / NCIMB 11849 / C 71): aroK (Q2YBB2)
- Nostoc punctiforme (strain ATCC 29133 / PCC 73102): aroK (B2IX35)
- Nostoc sp. (strain PCC 7120 / SAG 25.82 / UTEX 2576): aroK (Q8YXG9)
- Novosphingobium aromaticivorans (strain ATCC 700278 / DSM 12444 / CCUG 56034 / CIP 105152 / NBRC 16084 / F199): aroK (Q2G733)
- Oceanobacillus iheyensis (strain DSM 14371 / CIP 107618 / JCM 11309 / KCTC 3954 / HTE831): aroK (Q8ENM6)
- Oleidesulfovibrio alaskensis (strain ATCC BAA-1058 / DSM 17464 / G20) (Desulfovibrio alaskensis): aroK (Q30XS2)
- Oryza sativa subsp. japonica (Rice): SK1 (Q5NTH4), SK2 (Q5NTH3), SK3 (Q7X7H9)
- Parabacteroides distasonis (strain ATCC 8503 / DSM 20701 / CIP 104284 / JCM 5825 / NCTC 11152): aroK (A6LFQ8)
- Paracidovorax citrulli (strain AAC00-1) (Acidovorax citrulli): aroK (A1TKW2)
- Paracoccidioides brasiliensis (strain Pb03): PABG_02447 (C0S433)
- Paracoccidioides brasiliensis (strain Pb18): PADG_00875 (C1FYJ9)
- Paracoccidioides lutzii (strain ATCC MYA-826 / Pb01) (Paracoccidioides brasiliensis): PAAG_07102 (C1H8L1)
- Paramagnetospirillum magneticum (strain ATCC 700264 / AMB-1) (Magnetospirillum magneticum): aroK (Q2W095)
- Parastagonospora nodorum (strain SN15 / ATCC MYA-4574 / FGSC 10173) (Glume blotch fungus) (Phaeosphaeria nodorum): SNOG_01444 (Q0V3H0)
- Parasynechococcus marenigrum (strain WH8102): aroK (Q7U469)
- Pasteurella multocida (strain Pm70): aroK (P57925)
- Pectobacterium atrosepticum (strain SCRI 1043 / ATCC BAA-672) (Erwinia carotovora subsp. atroseptica): aroK (Q6CZQ8), aroL (Q6D872)
- Pectobacterium carotovorum subsp. carotovorum (strain PC1): aroL (C6DB04)
- Pelotomaculum thermopropionicum (strain DSM 13744 / JCM 10971 / SI): aroK (A5D373)
- Penicillium rubens (strain ATCC 28089 / DSM 1075 / NRRL 1951 / Wisconsin 54-1255) (Penicillium chrysogenum): aroM (B6HAA7)
- Persephonella marina (strain DSM 14350 / EX-H1): aroK (C0QR76)
- Phocaeicola vulgatus (strain ATCC 8482 / DSM 1447 / JCM 5826 / CCUG 4940 / NBRC 14291 / NCTC 11154) (Bacteroides vulgatus): aroK (A6L011)
- Photobacterium profundum (strain SS9): aroK (Q6LVF6)
- Photorhabdus laumondii subsp. laumondii (strain DSM 15139 / CIP 105565 / TT01) (Photorhabdus luminescens subsp. laumondii): aroK (Q7NA55), aroL (Q7N7B0)
- Pneumocystis carinii: arom (Q12659)
- Podospora anserina (strain S / ATCC MYA-4624 / DSM 980 / FGSC 10383) (Pleurage anserina): Pa_6_5280 (B2B223)
- Prochlorococcus marinus (strain MIT 9211): aroK (A9BCW6)
- Prochlorococcus marinus (strain MIT 9303): aroK (A2C650)
- Prochlorococcus marinus (strain MIT 9313): aroK (Q7V904)
- Prochlorococcus marinus (strain NATL2A): aroK (Q46HR4)
- Prochlorococcus marinus (strain SARG / CCMP1375 / SS120): aroK (Q7VE85)
- Prosthecochloris aestuarii (strain DSM 271 / SK 413): aroK (B4S8Z9)
- Pseudoalteromonas atlantica (strain T6c / ATCC BAA-1087): aroK (Q15Y43)
- Pseudoalteromonas translucida (strain TAC 125): aroK (Q3IJC5)
- Pseudomonas aeruginosa (strain ATCC 15692 / DSM 22644 / CIP 104116 / JCM 14847 / LMG 12228 / 1C / PRS 101 / PAO1): aroK (P34003)
- Pseudomonas aeruginosa (strain LESB58): aroK (B7V3D2)
- Pseudomonas aeruginosa (strain UCBPP-PA14): aroK (Q02EX8)
- Pseudomonas entomophila (strain DSM 28517 / CCUG 61470 / CECT 7985 / L48): aroK (Q1IGA8)
- Pseudomonas fluorescens (strain ATCC BAA-477 / NRRL B-23932 / Pf-5): aroK (Q4KJI9)
- Pseudomonas fluorescens (strain Pf0-1): aroK (Q3KJA2)
- Pseudomonas paraeruginosa (strain DSM 24068 / PA7) (Pseudomonas aeruginosa (strain PA7)): aroK (A6VDG0)
- Pseudomonas putida (strain ATCC 47054 / DSM 6125 / CFBP 8728 / NCIMB 11950 / KT2440): aroK (Q88CV1)
- Pseudomonas putida (strain ATCC 700007 / DSM 6899 / JCM 31910 / BCRC 17059 / LMG 24140 / F1): aroK (A5WAB2)
- Pseudomonas savastanoi pv. phaseolicola (strain 1448A / Race 6) (Pseudomonas syringae pv. phaseolicola (strain 1448A / Race 6)): aroK (Q48PH1)
- Pseudomonas syringae pv. syringae (strain B728a): aroK (Q4ZZE4)
- Pseudomonas syringae pv. tomato (strain ATCC BAA-871 / DC3000): aroK (Q87V14)
- Psychrobacter arcticus (strain DSM 17307 / VKM B-2377 / 273-4): aroK (Q4FQI2)
- Psychrobacter cryohalolentis (strain ATCC BAA-1226 / DSM 17306 / VKM B-2378 / K5): aroK (Q1Q8Q8)
- Psychrobacter sp. (strain PRwf-1): aroK (A5WCG4)
- Psychromonas ingrahamii (strain DSM 17664 / CCUG 51855 / 37): aroK (A1SRB6)
- Pyricularia oryzae (strain 70-15 / ATCC MYA-4617 / FGSC 8958) (Rice blast fungus) (Magnaporthe oryzae): MGG_01128 (A4RD09)
- Pyrococcus abyssi (strain GE5 / Orsay): aroK (Q9V1H6)
- Pyrococcus furiosus (strain ATCC 43587 / DSM 3638 / JCM 8422 / Vc1): aroK (Q8U0A5)
- Ralstonia nicotianae (strain ATCC BAA-1114 / GMI1000) (Ralstonia solanacearum): aroK (Q8XV61)
- Rhizobium leguminosarum bv. trifolii (strain WSM2304): aroK (B5ZSI5)
- Rhizobium meliloti (strain 1021) (Ensifer meliloti) (Sinorhizobium meliloti): aroK (Q92ME6)
- Rhodococcus erythropolis (strain PR4 / NBRC 100887): aroK (C0ZZB5)
- Rhodococcus jostii (strain RHA1): aroK (Q0S0N1)
- Rhodopirellula baltica (strain DSM 10527 / NCIMB 13988 / SH1): aroK (Q7UU71)
- Rhodopseudomonas palustris (strain ATCC BAA-98 / CGA009): aroK (Q6NCG8)
- Rhodospirillum rubrum (strain ATCC 11170 / ATH 1.1.1 / DSM 467 / LMG 4362 / NCIMB 8255 / S1): aroK (Q2RMW1)
- Rippkaea orientalis (strain PCC 8801 / RF-1) (Cyanothece sp. (strain PCC 8801)): aroK (B7JZT6)
- Ruegeria pomeroyi (strain ATCC 700808 / DSM 15171 / DSS-3) (Silicibacter pomeroyi): aroK (Q5LSY0)
- Saccharomyces cerevisiae (strain ATCC 204508 / S288c) (Baker's yeast): ARO1 (P08566)
- Saccharomyces cerevisiae (strain JAY291) (Baker's yeast): ARO1 (C7GIN5)
- Saccharomyces cerevisiae (strain Lalvin EC1118 / Prise de mousse) (Baker's yeast): ARO1 (C8Z543)
- Saccharomyces cerevisiae (strain RM11-1a) (Baker's yeast): ARO1 (B3LGE9)
- Saccharomyces cerevisiae (strain YJM789) (Baker's yeast): ARO1 (A6ZY89)
- Saccharopolyspora erythraea (strain ATCC 11635 / DSM 40517 / JCM 4748 / NBRC 13426 / NCIMB 8594 / NRRL 2338): aroK (A4FBE7)
- Salinibacter ruber (strain DSM 13855 / M31): aroK (Q2S4T0)
- Salinispora arenicola (strain CNS-205): aroK (A8LY07)
- Salinispora tropica (strain ATCC BAA-916 / DSM 44818 / JCM 13857 / NBRC 105044 / CNB-440): aroK (A4X608)
- Salmonella agona (strain SL483): aroK (B5F8K1), aroL (B5EWS0)
- Salmonella choleraesuis (strain SC-B67): aroK (Q57IY7), aroL (Q57SH6)
- Salmonella dublin (strain CT_02021853): aroK (B5FJR0), aroL (B5FKP3)
- Salmonella enteritidis PT4 (strain P125109): aroK (B5R2D6), aroL (B5QTD7)
- Salmonella gallinarum (strain 287/91 / NCTC 13346): aroK (B5R7M7), aroL (B5R5X9)
- Salmonella heidelberg (strain SL476): aroK (B4TKR3), aroL (B4T8M7)
- Salmonella newport (strain SL254): aroK (B4SVI9), aroL (B4SW28)
- Salmonella paratyphi A (strain AKU_12601): aroK (B5BH30), aroL (B5BDE5)
- Salmonella paratyphi A (strain ATCC 9150 / SARB42): aroK (Q5PLX1), aroL (Q5PFV5)
- Salmonella paratyphi B (strain ATCC BAA-1250 / SPB7): aroL (A9MX50)
- Salmonella paratyphi C (strain RKS4594): aroL (C0Q7R1)
- Salmonella schwarzengrund (strain CVM19633): aroK (B4TY47), aroL (B4TZG1)
- Salmonella typhi: aroK (P63602), aroL (P63604)
- Salmonella typhimurium (strain LT2 / SGSC1412 / ATCC 700720): aroK (P63601), aroL (P63603)
- Scheffersomyces stipitis (strain ATCC 58785 / CBS 6054 / NBRC 10063 / NRRL Y-11545) (Yeast) (Pichia stipitis): ARO1 (A3LSZ2)
- Schizosaccharomyces japonicus (strain yFS275 / FY16936) (Fission yeast): aro1 (B6JVD0)
- Schizosaccharomyces pombe (strain 972 / ATCC 24843) (Fission yeast): aro1 (Q9P7R0)
- Sclerotinia sclerotiorum (White mold) (Whetzelinia sclerotiorum): Q5XNP0
- Sclerotinia sclerotiorum (strain ATCC 18683 / 1980 / Ss-1) (White mold) (Whetzelinia sclerotiorum): SS1G_13550 (A7F7H0)
- Serratia proteamaculans (strain 568): aroK (A8GKQ8), aroL (A8GAI2)
- Shewanella amazonensis (strain ATCC BAA-1098 / SB2B): aroK (A1SB14)
- Shewanella baltica (strain OS155 / ATCC BAA-1091): aroK (A3DA15)
- Shewanella baltica (strain OS185): aroK (A6WTR2)
- Shewanella baltica (strain OS195): aroK (A9L695)
- Shewanella denitrificans (strain OS217 / ATCC BAA-1090 / DSM 15013): aroK (Q12SL9)
- Shewanella frigidimarina (strain NCIMB 400): aroK (Q088S7)
- Shewanella halifaxensis (strain HAW-EB4): aroK (B0TL77)
- Shewanella loihica (strain ATCC BAA-1088 / PV-4): aroK (A3Q9D7)
- Shewanella oneidensis (strain ATCC 700550 / JCM 31522 / CIP 106686 / LMG 19005 / NCIMB 14063 / MR-1): aroK (Q8EK20)
- Shewanella pealeana (strain ATCC 700345 / ANG-SQ1): aroK (A8GZ29)
- Shewanella putrefaciens (strain CN-32 / ATCC BAA-453): aroK (A4YBT1)
- Shewanella sediminis (strain HAW-EB3): aroK (A8G196)
- Shewanella sp. (strain ANA-3): aroK (A0L243)
- Shewanella sp. (strain MR-4): aroK (Q0HDV6)
- Shewanella sp. (strain MR-7): aroK (Q0I053)
- Shewanella sp. (strain W3-18-1): aroK (A1RPQ7)
- Shewanella woodyi (strain ATCC 51908 / MS32): aroK (B1KP71)
- Shigella boydii serotype 18 (strain CDC 3083-94 / BS512): aroK (B2U3J6), aroL (B2U3Z0)
- Shigella boydii serotype 4 (strain Sb227): aroK (Q31VP4), aroL (Q325L0)
- Shigella dysenteriae serotype 1 (strain Sd197): aroK (Q32AK2), aroL (Q32JD7)
- Shigella flexneri: aroK (P0A6E0), aroL (Q83M66)
- Shigella flexneri serotype 5b (strain 8401): aroL (Q0T7K0)
- Shigella sonnei (strain Ss046): aroK (Q3YWN3), aroL (Q3Z522)
- Sodalis glossinidius (strain morsitans): aroK (Q2NQJ1), aroL (Q2NVB6)
- Solanum lycopersicum (Tomato) (Lycopersicon esculentum): SK (Q00497)
- Sordaria macrospora (strain ATCC MYA-333 / DSM 997 / K(L3346) / K-hell): SMAC_02366 (D1ZA70)
- Staphylococcus aureus (strain COL): aroK (Q5HFM1)
- Staphylococcus aureus (strain JH1): aroK (A6U209)
- Staphylococcus aureus (strain JH9): aroK (A5IT66)
- Staphylococcus aureus (strain MRSA252): aroK (Q6GGG1)
- Staphylococcus aureus (strain MSSA476): aroK (Q6G928)
- Staphylococcus aureus (strain MW2): aroK (Q8NWC8)
- Staphylococcus aureus (strain Mu3 / ATCC 700698): aroK (A7X2S4)
- Staphylococcus aureus (strain Mu50 / ATCC 700699): aroK (P63605)
- Staphylococcus aureus (strain N315): aroK (P63606)
- Staphylococcus aureus (strain NCTC 8325 / PS 47): aroK (Q2FY32)
- Staphylococcus aureus (strain Newman): aroK (A6QH82)
- Staphylococcus aureus (strain USA300 / TCH1516): aroK (A8Z477)
- Staphylococcus epidermidis (strain ATCC 12228 / FDA PCI 1200): aroK (Q8CSF2)
- Staphylococcus epidermidis (strain ATCC 35984 / DSM 28319 / BCRC 17069 / CCUG 31568 / BM 3577 / RP62A): aroK (Q5HP11)
- Staphylococcus haemolyticus (strain JCSC1435): aroK (Q4L6N8)
- Staphylococcus saprophyticus subsp. saprophyticus (strain ATCC 15305 / DSM 20229 / NCIMB 8711 / NCTC 7292 / S-41): aroK (Q49XY2)
- Stenotrophomonas maltophilia (strain K279a): aroK (B2FQI7)
- Stenotrophomonas maltophilia (strain R551-3): aroK (B4SSA3)
- Streptococcus equi subsp. zooepidemicus (strain MGCS10565): aroK (B4U247)
- Streptococcus gordonii (strain Challis / ATCC 35105 / BCRC 15272 / CH1 / DL1 / V288): aroK (A8AXY8)
- Streptococcus pyogenes serotype M12 (strain MGAS2096): aroK (Q1JB44)
- Streptococcus pyogenes serotype M12 (strain MGAS9429): aroK (Q1JL88)
- Streptococcus pyogenes serotype M2 (strain MGAS10270): aroK (Q1JGC2)
- Streptococcus pyogenes serotype M4 (strain MGAS10750): aroK (Q1J634)
- Streptococcus pyogenes serotype M49 (strain NZ131): aroK (B5XM06)
- Streptococcus pyogenes serotype M5 (strain Manfredo): aroK (A2RE14)
- Streptococcus suis (strain 05ZYH33): aroK (A4VTX6)
- Streptococcus suis (strain 98HAH33): aroK (A4W070)
- Streptococcus thermophilus (strain ATCC BAA-491 / LMD-9): aroK (Q03LG8)
- Streptomyces avermitilis (strain ATCC 31267 / DSM 46492 / JCM 5070 / NBRC 14893 / NCIMB 12804 / NRRL 8165 / MA-4680): aroK (Q827R9)
- Streptomyces coelicolor (strain ATCC BAA-471 / A3(2) / M145): aroK (Q9KXQ5)
- Sulfurihydrogenibium sp. (strain YO3AOP1): aroK (B2V895)
- Symbiobacterium thermophilum (strain DSM 24528 / JCM 14929 / IAM 14863 / T): aroK (Q67N09)
- Synechococcus elongatus (strain ATCC 33912 / PCC 7942 / FACHB-805) (Anacystis nidulans R2): aroK (Q31PU5)
- Synechococcus sp. (strain ATCC 27144 / PCC 6301 / SAUG 1402/1) (Anacystis nidulans): aroK (Q5N4D3)
- Synechococcus sp. (strain CC9605): aroK (Q3AH55)
- Synechococcus sp. (strain CC9902): aroK (Q3B009)
- Synechococcus sp. (strain JA-2-3B'a(2-13)) (Cyanobacteria bacterium Yellowstone B-Prime): aroK (Q2JKT7)
- Synechococcus sp. (strain JA-3-3Ab) (Cyanobacteria bacterium Yellowstone A-Prime): aroK (Q2JRJ6)
- Synechococcus sp. (strain RCC307): aroK (A5GQN5)
- Synechocystis sp. (strain ATCC 27184 / PCC 6803 / Kazusa): aroK (P72796)
- Syntrophotalea carbinolica (strain DSM 2380 / NBRC 103641 / GraBd1) (Pelobacter carbinolicus): aroK1 (Q3A3N8), aroK2 (Q3A2J4)
- Syntrophus aciditrophicus (strain SB): aroK (Q2LUD6)
- Talaromyces marneffei (strain ATCC 18224 / CBS 334.59 / QM 7333) (Penicillium marneffei): aroM-1 (B6QWH9), aroM-2 (B6QCA7)
- Talaromyces stipitatus (strain ATCC 10500 / CBS 375.48 / QM 6759 / NRRL 1006) (Penicillium stipitatum): aroM (B8M0U4)
- Thanatephorus cucumeris (Black scurf of potato) (Rhizoctonia solani): Q8J294
- Thermoanaerobacter pseudethanolicus (strain ATCC 33223 / 39E) (Clostridium thermohydrosulfuricum): aroK (B0K9C2)
- Thermoanaerobacter sp. (strain X514): aroK (B0K0S9)
- Thermobifida fusca (strain YX): aroK (Q47QY8)
- Thermococcus gammatolerans (strain DSM 15229 / JCM 11827 / EJ3): aroK (C5A784)
- Thermococcus kodakarensis (strain ATCC BAA-918 / JCM 12380 / KOD1) (Pyrococcus kodakaraensis (strain KOD1)): aroK (Q5JFT2)
- Thermodesulfovibrio yellowstonii (strain ATCC 51303 / DSM 11347 / YP87): aroK (B5YHI3)
- Thermoplasma acidophilum (strain ATCC 25905 / DSM 1728 / JCM 9062 / NBRC 15155 / AMRC-C165): aroK (Q9HLE5)
- Thermosynechococcus vestitus (strain NIES-2133 / IAM M-273 / BP-1): aroK (Q8DKH7)
- Thermotoga maritima (strain ATCC 43589 / DSM 3109 / JCM 10099 / NBRC 100826 / MSB8): aroKB (Q9WYI3)
- Thermus thermophilus (strain ATCC 27634 / DSM 579 / HB8): aroK (Q5SII4)
- Thermus thermophilus (strain ATCC BAA-163 / DSM 7039 / HB27): aroK (Q72IW2)
- Thioalkalivibrio sulfidiphilus (strain HL-EbGR7): aroK (B8GPV2)
- Thiobacillus denitrificans (strain ATCC 25259 / T1): aroK (Q3SM89)
- Tolumonas auensis (strain DSM 9187 / NBRC 110442 / TA 4): aroK (C4LB08)
- Trichormus variabilis (strain ATCC 29413 / PCC 7937) (Anabaena variabilis): aroK (Q3MFQ9)
- Uncinocarpus reesii (strain UAMH 1704) (Gymnoascus siglerae): UREG_07217 (C4JYG6)
- Verticillium alfalfae (strain VaMs.102 / ATCC MYA-4576 / FGSC 10136) (Verticillium wilt of alfalfa) (Verticillium albo-atrum): VDBG_03429 (C9SE96)
- Vibrio campbellii (strain ATCC BAA-1116): aroK (A7MSY3)
- Vibrio cholerae serotype O1 (strain ATCC 39315 / El Tor Inaba N16961): aroK (Q9KNV1)
- Vibrio cholerae serotype O1 (strain ATCC 39541 / Classical Ogawa 395 / O395): aroK (A5F523)
- Vibrio parahaemolyticus serotype O3:K6 (strain RIMD 2210633): aroK (Q87L67)
- Vibrio vulnificus (strain CMCP6): aroK (Q8DCM1)
- Vibrio vulnificus (strain YJ016): aroK (Q7MH83)
- Wigglesworthia glossinidia brevipalpis: aroK (Q8D1X8)
- Xanthomonas campestris pv. campestris (strain 8004): aroK (Q4UX85)
- Xanthomonas campestris pv. campestris (strain ATCC 33913 / DSM 3586 / NCPPB 528 / LMG 568 / P 25): aroK (Q8P6X4)
- Xanthomonas citri pv. citri (strain 306): aroK (Q8PI88)
- Xanthomonas euvesicatoria pv. vesicatoria (strain 85-10) (Xanthomonas campestris pv. vesicatoria): aroK (Q3BQS2)
- Xanthomonas oryzae pv. oryzae (strain KACC10331 / KXO85): aroK (Q5H3H3)
- Xanthomonas oryzae pv. oryzae (strain MAFF 311018): aroK (Q2P6C8)
- Xanthomonas oryzae pv. oryzae (strain PXO99A): aroK (B2SK35)
- Xylella fastidiosa (strain 9a5c): aroK (Q9PDP4)
- Xylella fastidiosa (strain M12): aroK (B0U6C8)
- Xylella fastidiosa (strain M23): aroK (B2I9G1)
- Xylella fastidiosa (strain Temecula1 / ATCC 700964): aroK (Q87DU8)
- Yarrowia lipolytica (strain CLIB 122 / E 150) (Yeast) (Candida lipolytica): ARO1 (Q6C1X5)
- Yersinia enterocolitica serotype O:8 / biotype 1B (strain NCTC 13174 / 8081): aroK (A1JSD4), aroL (A1JNV2)
- Yersinia pestis: aroK (Q8ZJF7), aroL (Q8ZC15)
- Yersinia pestis (strain Pestoides F): aroK (A4TGU1), aroL (A4TPJ4)
- Yersinia pestis bv. Antiqua (strain Angola): aroK (A9R4B0), aroL (A9R2W3)
- Yersinia pestis bv. Antiqua (strain Antiqua): aroK (Q1C2P2), aroL (Q1C4F3)
- Yersinia pestis bv. Antiqua (strain Nepal516): aroK (Q1CCN9), aroL (Q1CLC0)
- Yersinia pseudotuberculosis serotype I (strain IP32953): aroK (Q664L9), aroL (Q66DY2)
- Yersinia pseudotuberculosis serotype IB (strain PB1/+): aroK (B2K5T5), aroL (B2K6Q9)
- Yersinia pseudotuberculosis serotype O:1b (strain IP 31758): aroK (A7FNT6), aroL (A7FLH5)
- Yersinia pseudotuberculosis serotype O:3 (strain YPIII): aroK (B1JIQ3), aroL (B1JIG7)
- Zygosaccharomyces rouxii (Yeast) (Saccharomyces rouxii): ARO1 (C5DVG6)
- Zymomonas mobilis subsp. mobilis (strain ATCC 31821 / ZM4 / CP4): aroK (Q5NPY7)
